1-stearoyl-2-docosahexaenoylglycerol
Salmo salar, Comparative Toxicogenomics Database, MeSH C524616

Effects on cell and tissue processes:
- [Dichlorodiphenyl Dichloroethylene affects lipid metabolic process] which results in increased abundance of 1-stearoyl-2-docosahexaenoylglycerol, in Hepatocytes, Cells, Cultured (PMID 29148584)
